# Acylglucosylceramide synthesis
KEGG network element N01927, Homo sapiens
Type: Reference

Definition
omega-OH-ULCFA-CoA+Sphinganine -- CERS3 -> omega-OH-Cer -- ABHD5+PNPLA1 -> Acyl-Cer -- UGCG -> Acyl-GlcCer

Steps
(1) omega-OH-ULCFA-CoA+Sphinganine (Ultra-long-chain omega-hydroxy fatty acyl-CoA+Sphinganine) is converted or moved to omega-OH-Cer (Ultra-long-chain omega-hydroxyceramide) by CERS3.
(2) omega-OH-Cer is converted or moved to Acyl-Cer (linoleate-esterified acylceramide) by ABHD5+PNPLA1.
(3) Acyl-Cer is converted or moved to Acyl-GlcCer (Acylglucosylceramide) by UGCG.

Metabolites
- Ultra-long-chain omega-hydroxy fatty acyl-CoA (C23027)
- Sphinganine (C00836)
- Ultra-long-chain omega-hydroxyceramide (C23028)
- linoleate-esterified acylceramide (C23029)
- Acylglucosylceramide (C23030)

Genes
- CERS3; ceramide synthase 3 (GeneID 204219)
- ABHD5; abhydrolase domain containing 5, lysophosphatidic acid acyltransferase (GeneID 51099)
- PNPLA1; patatin like domain 1, omega-hydroxyceramide transacylase (GeneID 285848)
- UGCG; UDP-glucose ceramide glucosyltransferase (GeneID 7357)

Network maps
- Cornified envelope formation (nt06545)

Pathways
- Cornified envelope formation (hsa04382)

Diseases
- Autosomal recessive congenital ichthyosis (H00734)
- Dorfman-Chanarin syndrome (H00736)

References
- Breiden B and Sandhoff K. The role of sphingolipid metabolism in cutaneous permeability barrier formation. Biochim Biophys Acta 1841:441-52 (2014) doi:10.1016/j.bbalip.2013.08.010
- Kien B et al. ABHD5 stimulates PNPLA1-mediated omega-O-acylceramide biosynthesis essential for a functional skin permeability barrier. J Lipid Res 59:2360-2367 (2018) doi:10.1194/jlr.M089771
- Ge F et al. Role of Omega-Hydroxy Ceramides in Epidermis: Biosynthesis, Barrier Integrity and Analyzing Method. Int J Mol Sci 24:ijms24055035 (2023) doi:10.3390/ijms24055035
